PIGW (Homo sapiens): relations recorded in Recon X
These relations were computed from reaction records, so a cited paper may support only one of the underlying steps.

PIGW catalyses a step that follows the step catalysed by ABCD1 [PMID 14517336, 17039367, 18854420]; ACSL1 [PMID 1531127, 14517336]; ACSL3 [PMID 1531127, 14517336]; ACSL5 [PMID 1531127, 14517336]; FASN [PMID 2669958, 11756679, 14517336, 15507492]; PIGL [PMID 10085243, 10089216, 14517336, 14742432]; SLC27A4 [PMID 9, 2009, 10518211, 12856180, 14517336, 20086080].
PIGW catalyses a step that precedes the step catalysed by AACS [PMID 7061490, 10843999, 12623130, 14517336, 20102333, 23396451]; ACAT2 [PMID 14517336]; ACLY [PMID 1371749, 2295639, 14517336, 22102020, 23932781, 24286864 and 3 more]; ACOT12 [PMID 238571, 2901103, 10843999, 14086739, 14517336]; ACOT6 [PMID 9153233, 10092594, 10578051, 10817395, 10944470, 11013297 and 5 more]; ACP2 [PMID 3741411, 6884990, 10884298, 12239217, 12543708, 14517336 and 1 more]; ACP3 [PMID 3741411, 6884990, 10884298, 12239217, 12543708, 14517336 and 1 more]; ACP5 [PMID 3741411, 6884990, 10884298, 12239217, 12543708, 14517336 and 1 more]; ACP6 [PMID 3741411, 6884990, 10884298, 12239217, 12543708, 14517336 and 1 more]; ACSBG2 [PMID 10954726, 12975357, 14517336, 16371355, 16868315, 17762044]; ACSL1 [PMID 1531127, 10548543, 14517336, 15292367, 17379924, 17681178]; ACSL3 [PMID 1531127, 10548543, 11889465, 12525535, 14517336, 15292367 and 4 more]; ACSL4 [PMID 11889465, 12525535, 14517336, 15292367, 18003621, 28193492]; ACSL5 [PMID 1531127, 10548543, 14517336, 17379924, 17681178]; ACSS2 [PMID 10843999, 12623130, 14517336]; ALDH1A3 [PMID 6884990, 12810727, 14517336]; ALDH3A1 [PMID 6884990, 12810727, 14517336]; ALDH3B1 [PMID 6884990, 12810727, 14517336]; ALDH3B2 [PMID 6884990, 12810727, 14517336]; ALPG [PMID 3741411, 6884990, 10884298, 12239217, 12543708, 14517336 and 1 more]; ALPI [PMID 3741411, 6884990, 10884298, 12239217, 12543708, 14517336 and 1 more]; ALPL [PMID 3741411, 6884990, 10884298, 12239217, 12543708, 14517336 and 1 more]; ALPP [PMID 3741411, 6884990, 10884298, 12239217, 12543708, 14517336 and 1 more]; BAAT [PMID 9153233, 10092594, 10578051, 10817395, 10884298, 10944470 and 7 more]; CHAT [PMID 10861222, 14517336].
PIGW catalyses a step that precedes the step catalysed by CPT1A [PMID 44, 3955080, 7551818, 7977144, 8214594, 8491807 and 29 more]; CPT1B [PMID 44, 3955080, 7551818, 7977144, 8214594, 8491807 and 29 more]; CPT1C [PMID 44, 3955080, 7551818, 7977144, 8214594, 8491807 and 29 more]; CPT2 [PMID 44, 3955080, 7551818, 7977144, 8214594, 8491807 and 29 more]; ENPP1 [PMID 3741411, 6884990, 10884298, 12239217, 12543708, 14517336 and 1 more]; FASN [PMID 11756679, 14517336, 15507492]; GLYCTK [PMID 4561013, 12815048, 14517336]; GPD2 [PMID 1924964, 2009071, 2884217, 7341659, 10843999, 14517336]; IDH1 [PMID 1735445, 1988962, 2355017, 6361812, 7892212, 14517336]; IDH2 [PMID 1735445, 1988962, 2355017, 6361812, 7892212, 14517336]; LEFTY1 [PMID 438652, 6173037, 10749848, 10884298, 14517336, 15026425]; NUDT12 [PMID 3741411, 6884990, 10884298, 12239217, 12543708, 14517336 and 1 more]; PYCR1 [PMID 438652, 6173037, 10749848, 10884298, 14517336, 15026425]; PYCR2 [PMID 438652, 6173037, 10749848, 10884298, 14517336, 15026425]; PYCR3 [PMID 438652, 6173037, 10749848, 10884298, 14517336, 15026425]; SLC25A16 [PMID 11158296, 14517336, 14598172, 17242360, 32234503]; SLC27A2 [PMID 10479480, 10749848, 11591435, 11980911, 14517336, 16357361 and 4 more]; SLC27A3 [PMID 14517336, 16357361, 16868315, 17495600, 17901542]; SLC27A4 [PMID 9, 2009, 10518211, 12856180, 14517336, 16357361 and 4 more]; SLC27A5 [PMID 10479480, 10749848, 11980911, 14517336, 16357361, 16868315 and 2 more]; SLC27A6 [PMID 14517336, 16357361, 16868315, 17495600, 17901542].
PIGW controls consumption of 6-(alpha-D-glucosaminyl)-1-phosphatidyl-1D-myo-inositol [PMID 14517336]; palmitoyl-CoA(4-) [PMID 14517336].
PIGW controls production of coenzyme A(4-) [PMID 14517336].